Protoheme biosynthesis in Prochlorococcus marinus (strain NATL2A)

Class: Porphyrin-containing compound metabolism

Sub-pathway: protoheme from protoporphyrin-IX
Step 1 of 1: Ferrochelatase, gene hemH (PMN2A_1857), UniProt Q46GQ1, EC 4.98.1.1
  heme b + 2 H(+) = protoporphyrin IX + Fe(2+) [RHEA:22584]
  Location: Cytoplasm
  Evidence for the pathway: by sequence model
